Unconventional myosin-X (gene MYO10, UniProt Q9HD67, HMDBP14136); also called Unconventional myosin-10

Organism: Homo sapiens
Specific function: Myosins are actin-based motor molecules with ATPase activity. Unconventional myosins serve in intracellular movements. MYO10 binds to actin filaments and actin bundles and functions as plus end-directed motor. The tail domain binds to membranous compartments containing phosphatidylinositol 3,4,5-trisphosphate or integrins, and mediates cargo transport along actin filaments. Regulates cell shape, cell spreading and cell adhesion. Stimulates the formation and elongation of filopodia. May play a role in neurite outgrowth and axon guidance. In hippocampal neurons it induces the formation of dendritic filopodia by trafficking the actin-remodeling protein VASP to the tips of filopodia, where it promotes actin elongation. Plays a role in formation of the podosome belt in osteoclasts.Functions as a dominant-negative regulator of isoform 1, suppressing its filopodia-inducing and axon outgrowth-promoting activities. In hippocampal neurons, it increases VASP retention in spine heads to induce spine formation and spine head expansion (By similarity).
Domains: PH (PF00169), RA (PF00788), IQ (PF00612), Myosin_head (PF00063), FERM_M (PF00373), MyTH4; (PF00784), MYO10_CC (PF16735), SH3_19 (PF18597)

Associated metabolites
Phosphatidylinositol 3,4,5-trisphosphate

Pathways
Fc gamma R-mediated phagocytosis (map04666); Pathogenic Escherichia coli infection (map05130)

Gene Ontology
Biological process: regulation of filopodium assembly; Fc-gamma receptor signaling pathway involved in phagocytosis; cytoskeleton-dependent intracellular transport; regulation of cell shape
Cellular component: myosin complex; filopodium tip; filopodium membrane; nucleolus; plasma membrane; cell cortex; ruffle; lamellipodium; cytosol
Molecular function: phosphatidylinositol-3,4,5-trisphosphate binding; ATP binding; calmodulin binding; spectrin binding; plus-end directed microfilament motor activity; actin-dependent ATPase activity; actin filament binding

References
PMID 15489334, PMID 17081983, PMID 15372022, PMID 9872452, PMID 22814378, PMID 10984435, PMID 11278607, PMID 10610710, PMID 16371656, PMID 16894163, PMID 18570893, PMID 20682791, PMID 21642953, PMID 23012428